Organism: Tropheryma whipplei (strain TW08/27) (Whipple's bacillus)

Sub-pathway: D-glyceraldehyde 3-phosphate from glycerone phosphate
Step 1 of 1: Triosephosphate isomerase, gene tpiA (TW470), UniProt Q83HP9, EC 5.3.1.1
  D-glyceraldehyde 3-phosphate = dihydroxyacetone phosphate [RHEA:18585]
  Location: Cytoplasm
  Evidence for the pathway: by sequence model

Sub-pathway: pyruvate from D-glyceraldehyde 3-phosphate
Step 2 of 5: Phosphoglycerate kinase, gene pgk (TW471), UniProt Q83HP8, EC 2.7.2.3
  (2R)-3-phosphoglycerate + ATP = (2R)-3-phospho-glyceroyl phosphate + ADP [RHEA:14801]
  Location: Cytoplasm
  Evidence for the pathway: by sequence model
Step 3 of 5: 2,3-bisphosphoglycerate-dependent phosphoglycerate mutase, gene gpmA (TW678), UniProt Q83HD5, EC 5.4.2.11
  (2R)-2-phosphoglycerate = (2R)-3-phosphoglycerate [RHEA:15901]
  Function: Catalyzes the interconversion of 2-phosphoglycerate and 3-phosphoglycerate.
  Evidence for the pathway: by sequence model
Step 4 of 5: Enolase, gene eno (TW793), UniProt Q83H73, EC 4.2.1.11
  (2R)-2-phosphoglycerate = phosphoenolpyruvate + H2O [RHEA:10164]
  Cofactors: Mg(2+)
  Location: Cytoplasm. Secreted. Cell surface
  Function: Catalyzes the reversible conversion of 2-phosphoglycerate (2-PG) into phosphoenolpyruvate (PEP). It is essential for the degradation of carbohydrates via glycolysis.
  Evidence for the pathway: by sequence model

Pathway: glycolysis (carbohydrate degradation) in Tropheryma whipplei (strain TW08/27) (Whipple's bacillus).
